Lipid IV(A) biosynthesis in Roseobacter denitrificans (strain ATCC 33942 / OCh 114) (Erythrobacter sp. (strain OCh 114)) (Roseobacter denitrificans)

Class: Glycolipid biosynthesis

Sub-pathway: lipid IV(A) from (3R)-3-hydroxytetradecanoyl-[acyl-carrier-protein] and UDP-N-acetyl-alpha-D-glucosamine
Step 6 of 6: Tetraacyldisaccharide 4'-kinase, gene lpxK (RD1_0294), UniProt Q16DC4, EC 2.7.1.130
  a lipid A disaccharide + ATP = a lipid IVA + ADP + H(+) [RHEA:67840]
  Evidence for the pathway: by sequence model
